Reaction: 1,2-Diacyl-sn-glycerol(18:2(9Z,12Z)/22:6(4Z,7Z,10Z,13Z,16Z,19Z)) (MNXM1091560) + ATP (MNXM3) = 1-9,12-octadecadienoyl-2-4,7,10,13,16,19-docosahexaenoyl-sn-glycerol-3-phosphate (MNXM1093570) + ADP (MNXM40333)
Not balanced or not checked.
Compounds:
- 1,2-Diacyl-sn-glycerol(18:2(9Z,12Z)/22:6(4Z,7Z,10Z,13Z,16Z,19Z)) (MNXM1091560; biggM:12dgr182n6226n3)
- ATP (MNXM3; chebi:30616), C10H12N5O13P3, charge -4, SMILES NC1=NC=NC2=C1N=CN2[C@@H]1O[C@H](COP(=O)([O-])OP(=O)([O-])OP(=O)([O-])[O-])[C@@H](O)[C@H]1O
- 1-9,12-octadecadienoyl-2-4,7,10,13,16,19-docosahexaenoyl-sn-glycerol-3-phosphate (MNXM1093570; biggM:pa182n6226n3)
- ADP (MNXM40333; chebi:456216), C10H12N5O10P2, charge -3, SMILES NC1=NC=NC2=C1N=CN2[C@@H]1O[C@H](COP(=O)([O-])OP(=O)([O-])[O-])[C@@H](O)[C@H]1O

The same reaction in each source database:
- BiGG: ADP C10H12N5O10P2 + H+ + 1-9,12-octadecadienoyl-2-4,7,10,13,16,19-docosahexaenoyl-sn-glycerol-3-phosphate = ATP C10H12N5O13P3 + 1,2-Diacyl-sn-glycerol(18:2(9Z,12Z)/22:6(4Z,7Z,10Z,13Z,16Z,19Z))

Names: Diacylglycerol kinase(18:2(9Z,12Z)/22:6(4Z,7Z,10Z,13Z,16Z,19Z))

Source identifiers: BiGG DAGK_LNA_DHA_c
MetaNetX MNXR155614
